Pathway: xyloglucan degradation
Organism: Bacteroides ovatus (strain ATCC 8483 / DSM 1896 / JCM 5824 / BCRC 10623 / CCUG 4943 / NCTC 11153)

Class: Glucan metabolism

Member: Beta-glucosidase BoGH3A, gene BACOVA_02644, UniProt A7LXS8, EC 3.2.1.21
  Hydrolysis of terminal, non-reducing beta-D-glucosyl residues with release of beta-D-glucose. PMID:24463512
  Location: Periplasm
  Evidence for the pathway: experimental (PMID:24463512)
Member: Beta-galactosidase BoGH2A, gene BACOVA_02645, UniProt A7LXS9, EC 3.2.1.23
  Hydrolysis of terminal non-reducing beta-D-galactose residues in beta-D-galactosides. PMID:24463512
  Location: Cell inner membrane; Lipid-anchor
  Evidence for the pathway: experimental (PMID:24463512)
Member: Alpha-xylosidase BoGH31A, gene BACOVA_02646, UniProt A7LXT0, EC 3.2.1.177
  Hydrolysis of terminal, non-reducing alpha-D-xylose residues with release of alpha-D-xylose. PMID:24463512
  Location: Cell inner membrane; Lipid-anchor
  Evidence for the pathway: experimental (PMID:24463512)
Member: Xyloglucan-specific endo-beta-1,4-glucanase BoGH9A, gene BACOVA_02649, UniProt A7LXT3, EC 3.2.1.151
  xyloglucan + H2O = xyloglucan oligosaccharides. PMID:24463512
  Location: Cell outer membrane; Lipid-anchor
  Evidence for the pathway: experimental (PMID:24463512)
Member: IPT/TIG domain-containing protein BACOVA_02650, gene BACOVA_02650, UniProt A7LXT4
  Location: Cell outer membrane; Lipid-anchor
  Function: Polysaccharide-binding protein present at the surface of the cell. Probably mediates xyloglucan-binding before xyloglucan transport in the periplasm for degradation.
  Evidence for the pathway: experimental (PMID:24463512)
Member: SusD-like protein BACOVA_02651, gene BACOVA_02651, UniProt A7LXT5
  Location: Cell outer membrane; Lipid-anchor
  Function: Polysaccharide-binding protein present at the surface of the cell. Probably mediates xyloglucan-binding before xyloglucan transport in the periplasm for degradation.
  Evidence for the pathway: experimental (PMID:24463512)
Member: Xyloglucan-specific endo-beta-1,4-glucanase BoGH5A, gene BACOVA_02653, UniProt A7LXT7, EC 3.2.1.151
  xyloglucan + H2O = xyloglucan oligosaccharides. PMID:24463512
  Location: Cell outer membrane; Lipid-anchor
  Function: Catalyzes endohydrolysis of 1,4-beta-D-glucosidic linkages in xyloglucan with retention of the beta-configuration of the glycosyl residues in xyloglucan degradation. Cleaves the backbone of the 3 major types of natural xyloglucans (seed galactoxyloglucan from tamarind kernel, dicot fucogalactoxyloglucan from lettuce leaves, and solanaceous arabinogalactoxyloglucan from tomato fruit), to produce xyloglucan oligosaccharides.
  Evidence for the pathway: experimental (PMID:24463512)
Member: Non-reducing end alpha-L-arabinofuranosidase BoGH43A, gene BACOVA_02654, UniProt A7LXT8, EC 3.2.1.55
  Hydrolysis of terminal non-reducing alpha-L-arabinofuranoside residues in alpha-L-arabinosides. PMID:24463512
  Location: Periplasm
  Function: Alpha-L-arabinofuranosidase involved in xyloglucan degradation by mediating the cleavage of terminal non-reducing alpha-L-arabinofuranoside residues in xyloglucan branches, converting the 'S' units to 'X' units.
  Evidence for the pathway: experimental (PMID:24463512)
Member: Non-reducing end alpha-L-arabinofuranosidase BoGH43B, gene BACOVA_02656, UniProt A7LXU0, EC 3.2.1.55
  Hydrolysis of terminal non-reducing alpha-L-arabinofuranoside residues in alpha-L-arabinosides. PMID:24463512
  Location: Periplasm
  Evidence for the pathway: experimental (PMID:24463512)
Member: Beta-glucosidase BoGH3B, gene BACOVA_02659, UniProt A7LXU3, EC 3.2.1.21
  Hydrolysis of terminal, non-reducing beta-D-glucosyl residues with release of beta-D-glucose. PMID:24463512
  Location: Periplasm
  Evidence for the pathway: experimental (PMID:24463512)
